Pathway: protein lipoylation via endogenous pathway
Organism: Neisseria meningitidis serogroup B (strain ATCC BAA-335 / MC58)

Class: Protein modification

Sub-pathway: protein N(6)-(lipoyl)lysine from octanoyl-[acyl-carrier-protein]
Step 1 of 2: Octanoyltransferase, gene lipB (NMB1217), UniProt Q9JZA4, EC 2.3.1.181
  octanoyl-[ACP] + L-lysyl-[protein] = N(6)-octanoyl-L-lysyl-[protein] + holo-[ACP] + H(+) [RHEA:17665]
  Location: Cytoplasm
  Function: Catalyzes the transfer of endogenously produced octanoic acid from octanoyl-acyl-carrier-protein onto the lipoyl domains of lipoate-dependent enzymes. Lipoyl-ACP can also act as a substrate although octanoyl-ACP is likely to be the physiological substrate.
  Evidence for the pathway: by sequence model
Step 2 of 2: Lipoyl synthase, gene lipA (NMB1216), UniProt Q9JZA5, EC 2.8.1.8
  [[Fe-S] cluster scaffold protein carrying a second [4Fe-4S](2+) cluster] + N(6)-octanoyl-L-lysyl-[protein] + 2 oxidized [2Fe-2S]-[ferredoxin] + 2 S-adenosyl-L-methionine + 4 H(+) = [[Fe-S] cluster scaffold protein] + N(6)-[(R)-dihydrolipoyl]-L-lysyl-[protein] + 4 Fe(3+) + 2 hydrogen sulfide + 2 5'-deoxyadenosine + 2 L-methionine + 2 reduced [2Fe-2S]-[ferredoxin] [RHEA:16585]
  Cofactors: [4Fe-4S] cluster
  Location: Cytoplasm
  Function: Catalyzes the radical-mediated insertion of two sulfur atoms into the C-6 and C-8 positions of the octanoyl moiety bound to the lipoyl domains of lipoate-dependent enzymes, thereby converting the octanoylated domains into lipoylated derivatives.
  Evidence for the pathway: by sequence model
